Midbody;Vesicles
Organism: Homo sapiens
Source: HPA subcellular, additional location

Members (3):
CYSRT1, PIK3CB, RCOR2